Signal Pathway
The protective effect and mechanism of dexmedetomidine in inhibiting ferroptosis. Xinyi Ren, et al. Front Pharmacol. 2025;16(NA). PMC12425897, F2

Signal Pathway. (A) Acyl-CoA synthetase long-chain family member 4; (B) Keap1/NRF2/GPX4 Axis; (C) Expression of inflammatory factors; (D) HO-1 and Heme. Abbreviations: DEX, Dexmedetomidine; ROS, Reactive Oxygen Species; ACSL4, Acyl-CoA synthetase long-chain family member 4; LPCAT3, Lysophosphatidylcholine Acyltransferase 3; PUFA, Polyunsaturated fatty acids; GPX4, Glutathione Peroxidase 4; ROS, Reactive Oxygen Species; α2-AR, α2-Adrenergic Receptor; PI3K, Phosphatidylinositol 3-Kinase; Akt, Protein Kinase B; Keap1, Kelch-Like ECH-associated Protein 1; NRF2, Nuclear factor erythroid 2-related factor 2; P, phosphorylated; HSP90, Heat shock protein 90; TNF-α, Tumor Necrosis Factor α; IL-1β, Interleukin-1β; IL-6, Interleukin-6; GSH, Glutathione; GSSG, Glutathione disulfide; HO-1, Heme Oxygenase-1; TfR1, Transferrin Receptor 1

Automatic matches of the figure's words to Homo sapiens gene names (unchecked): CHAT, GPX4, TNF
